Sulfur metabolism in Chlamydomonas reinhardtii
Subsystem of Chang2011_MetabolicNetworkReconstruction_ChlamydomonasReinhardtii (BioModels MODEL1106200000), a genome-scale metabolic model of Chlamydomonas reinhardtii. It holds 9 reactions and 21 genes.

1. serine O-acetyltransferase, EC 2.3.1.30
   Acetyl-CoA + L-Serine → O-Acetyl-L-serine + Coenzyme A  (chloroplast)
   Genes: CRv4_Au5.s17.g7321.t1

2. serine O-acetyltransferase, mitochondria, EC 2.3.1.30
   Acetyl-CoA + L-Serine → O-Acetyl-L-serine + Coenzyme A  (mitochondria)
   Genes: CRv4_Au5.s17.g7321.t1

3. 3'-Phospho-5'-adenylyl sulfate 3'-phosphohydrolase, EC 3.1.3.7
   H2O + 3'-Phosphoadenylyl sulfate → Adenosine 5'-phosphosulfate + Phosphate  (cytosol)
   Genes: CRv4_Au5.s8.g14985.t1

4. sulfite oxidase, EC 1.8.3.1
   H2O + HSO3- + O2 → H+ + Hydrogen peroxide + Sulfate  (cytosol)
   Genes: CRv4_Au5.s3.g11341.t1

5. sulfite oxidase, mitochondria, EC 1.8.3.1
   H2O + HSO3- + O2 → H+ + Hydrogen peroxide + Sulfate  (mitochondria)
   Genes: CRv4_Au5.s3.g11341.t1

6. sulfite reductase (ferredoxin)
   6 Reduced ferredoxin + HSO3- → 6 Oxidized ferredoxin + 6 H+ + 3 H2O + Hydrogen sulfide  (chloroplast)
   Genes: (CRv4_Au5.s8.g14777.t1 and CRv4_Au5.s1.g1092.t1) or (CRv4_Au5.s8.g14777.t1 and CRv4_Au5.s12.g2838.t1) or (CRv4_Au5.s8.g14777.t1 and CRv4_Au5.s6.g13230.t1)

7. Thiosulfate formation, spontaneous
   HSO3- + Sulfur ⇌ H+ + Thiosulfate  (extra-organism)

8. aryl-sulfate sulfohydrolase
   Aryl sulfate + H2O → 2 H+ + Phenol + Sulfate  (cytosol)
   Genes: CRv4_Au5.s16.g6482.t1 or CRv4_Au5.s16.g6481.t1 or CRv4_Au5.s10.g252.t1 or CRv4_Au5.s1.g1214.t1 or CRv4_Au5.s10.g284.t1 or CRv4_Au5.s1.g1215.t1 or CRv4_Au5.s4.g11800.t1 or CRv4_Au5.s4.g11810.t1 or CRv4_Au5.s4.g11811.t1 or CRv4_Au5.s5.g12141.t1 or CRv4_Au5.s5.g12144.t1 or CRv4_Au5.s6.g13273.t1 or CRv4_Au5.s7.g14008.t1

9. 3'-Phosphoadenylylsulfate:phenol sulfotransferase
   3'-Phosphoadenylyl sulfate + Phenol ⇌ Aryl sulfate + Adenosine 3',5'-bisphosphate  (cytosol)
   Genes: CRv4_Au5.s2.g9591.t1